Phenylalanine, tyrosine and tryptophan biosynthesis in Zea mays
Subsystem of Published model iRS1563, a genome-scale metabolic model of Zea mays. It holds 15 reactions and 15 genes.
The model file names no subsystems; reactions are grouped by the subsystem or pathway that their identifiers have in BiGG, VMH, KEGG or MetaCyc, so a group may be only a fragment of its pathway.

1. N-(5-Phospho-D-ribosyl)anthranilate:pyrophosphate phosphoribosyl-transferase (R01073_c)
   Diphosphate + N-(5-Phospho-D-ribosyl)anthranilate <=> Anthranilate + 5-Phospho-alpha-D-ribose 1-diphosphate  (cytoplasm)
   Genes: LOC100382449 [GRMZM2G118800]

2. Phosphoenolpyruvate:D-erythrose-4-phosphate C-(1-carboxyvinyl)transferase (phosphate hydrolysing, 2-carboxy-2-oxoethyl-forming) (R01826_c)
   H2O + Phosphoenolpyruvate + D-Erythrose 4-phosphate => Orthophosphate + 2-Dehydro-3-deoxy-D-arabino-heptonate 7-phosphate  (cytoplasm)

3. 2-Dehydro-3-deoxy-D-arabino-heptonate 7-phosphate phosphate-lyase (cyclyzing) (R03083_c)
   2-Dehydro-3-deoxy-D-arabino-heptonate 7-phosphate => Orthophosphate + 3-Dehydroquinate  (cytoplasm)

4. 3-Dehydroquinate hydro-lyase (R03084_c)
   3-Dehydroquinate <=> H2O + 3-Dehydroshikimate  (cytoplasm)
   Genes: LOC100283397 [GRMZM2G050570] or LOC100283397 [GRMZM2G050570]

5. 3-Dehydroshikimate hydro-lyase (R01627_c)
   3-Dehydroshikimate <=> H2O + 3,4-Dihydroxybenzoate  (cytoplasm)

6. Shikimate:NADP+ 3-oxidoreductase (R02413_c)
   NADP+ + Shikimate <=> NADPH + H+ + 3-Dehydroshikimate  (cytoplasm)
   Genes: LOC100283732 [GRMZM2G010596]

7. ATP:shikimate 3-phosphotransferase (R02412_c)
   ATP + Shikimate => ADP + 2 H+ + Shikimate 3-phosphate  (cytoplasm)
   Genes: GRMZM2G034278 and GRMZM2G034278

8. Phosphoenolpyruvate:3-phosphoshikimate 5-O-(1-carboxyvinyl)-transferase (R03460_c)
   Phosphoenolpyruvate + Shikimate 3-phosphate <=> Orthophosphate + 5-O-(1-Carboxyvinyl)-3-phosphoshikimate  (cytoplasm)
   Genes: LOC100282861 [GRMZM2G043887] or aos2 [GRMZM2G002178]

9. 5-O-(1-Carboxyvinyl)-3-phosphoshikimate phosphate-lyase (chorismate-forming) (R01714_c)
   5-O-(1-Carboxyvinyl)-3-phosphoshikimate => Orthophosphate + Chorismate  (cytoplasm)
   Genes: LOC100283449 [GRMZM2G077673]

10. chorismate pyruvate-lyase (amino-accepting; anthranilate-forming) (R00985_c)
   NH3 + Chorismate => H2O + Pyruvate + Anthranilate  (cytoplasm)
   Genes: LOC100284727 [GRMZM2G152447]

11. Chorismate pyruvate-lyase (amino-accepting) (R00986_c)
   L-Glutamine + Chorismate => Pyruvate + L-Glutamate + H+ + Anthranilate  (cytoplasm)
   Genes: LOC100280513 [GRMZM2G027115]

12. Chorismate pyruvatemutase (R01715_c)
   Chorismate <=> Prephenate  (cytoplasm)
   Genes: LOC100282236 [GRMZM2G093900]

13. prephenate hydro-lyase (decarboxylating; phenylpyruvate-forming) (R01373_c)
   Prephenate => H2O + CO2 + Phenylpyruvate  (cytoplasm)
   Genes: GRMZM2G454425

14. N-(5-Phospho-beta-D-ribosyl)anthranilate ketol-isomerase (R03509_c)
   N-(5-Phospho-D-ribosyl)anthranilate => 1-(2-Carboxyphenylamino)-1-deoxy-D-ribulose 5-phosphate  (cytoplasm)
   Genes: LOC100191671 [GRMZM2G021605] and LOC103644703 [GRMZM2G062320]

15. 1-(2-Carboxyphenylamino)-1-deoxy-D-ribulose-5-phosphate carboxy-lyase(cyclizing) (R03508_c)
   H+ + 1-(2-Carboxyphenylamino)-1-deoxy-D-ribulose 5-phosphate => H2O + CO2 + Indoleglycerol phosphate  (cytoplasm)
   Genes: LOC100502545 [GRMZM2G102550] or AC194970.5_FG001 [AC194970_DOT_5_FG001]

Genes: LOC100284727, LOC100280513, LOC100382449, GRMZM2G454425, LOC100283449, LOC100282236, GRMZM2G034278, LOC100283732, LOC100283397, LOC100282861, aos2, LOC100502545, AC194970.5_FG001, LOC100191671, LOC103644703